Citric Acid Cycle in Mus musculus
Subsystem of iMM1415, a genome-scale metabolic model of Mus musculus. It holds 17 reactions and 26 genes.

- ATP C10H12N5O13P3 + Citrate + Coenzyme A -> Acetyl-CoA + ADP C10H12N5O10P2 + Oxaloacetate + Phosphate in the cytosol. ATP-Citrate lyase (EC 4.1.3.6, 2.3.3.8), encoded by Acly or Acly. Rhea 21163, 21160; KEGG R00352; MetaNetX MNXR95268.
- L-Malate + Nicotinamide adenine dinucleotide <-> H+ + Nicotinamide adenine dinucleotide - reduced + Oxaloacetate in the cytosol. Malate dehydrogenase (EC 1.1.1.37, 1.1.1.299), encoded by Mdh1b or Mdh1. Rhea 21432, 21433; KEGG R00342; MetaNetX MNXR101439.
- Citrate <-> Isocitrate in the cytosol. Aconitate hydratase (EC 4.2.1.3), encoded by Ireb2 or Aco1. Rhea 10339, 10336; KEGG R01324; MetaNetX MNXR95384.
- Isocitrate + Nicotinamide adenine dinucleotide phosphate -> 2-Oxoglutarate + CO2 + Nicotinamide adenine dinucleotide phosphate - reduced in the cytosol. Isocitrate dehydrogenase (NADP) (EC 1.1.1.42), encoded by Idh1. Rhea 19629, 19630; KEGG R00267; MetaNetX MNXR100781.
- Citrate -> Acetate + Oxaloacetate in the cytosol. Citrate lyase (EC 4.1.3.6), encoded by Clybl or Clybl. Rhea 10763, 10762; KEGG R00362; MetaNetX MNXR96731.
- Fumarate + H2O <-> L-Malate in the cytosol. Fumarase (EC 4.2.1.2), encoded by Fh1. Rhea 12463, 12461; KEGG R01082; MetaNetX MNXR99705.
- Isocitrate + Nicotinamide adenine dinucleotide phosphate -> 2-Oxoglutarate + CO2 + Nicotinamide adenine dinucleotide phosphate - reduced in the peroxisome/glyoxysome. Isocitrate dehydrogenase  NADP (EC 1.1.1.42), encoded by Idh1. Rhea 19629, 19630; KEGG R00267; MetaNetX MNXR100781.
- Coenzyme A + GTP C10H12N5O14P3 + Succinate <-> GDP C10H12N5O11P2 + Phosphate + Succinyl-CoA in the mitochondria. Succinyl-CoA ligase (GDP-forming) (EC 6.2.1.4), encoded by Suclg1 and Suclg2. Rhea 22121, 22123; KEGG R00432; MetaNetX MNXR104637.
- ATP C10H12N5O13P3 + Coenzyme A + Succinate <-> ADP C10H12N5O10P2 + Phosphate + Succinyl-CoA in the mitochondria. Succinate  CoA ligase  ADP forming (EC 6.2.1.5), encoded by Suclg1 and Sucla2. Rhea 17664, 17663; KEGG R00405; MetaNetX MNXR104635.
- Flavin adenine dinucleotide oxidized + Succinate <-> Flavin adenine dinucleotide reduced + Fumarate in the mitochondria. Succinate dehydrogenase (EC 1.3.5.1), encoded by Sdha and Sdhd and Sdhc and Sdhb. Rhea 30345, 30344; KEGG R00408; MetaNetX MNXR99636.
- Fumarate + H2O <-> L-Malate in the mitochondria. Fumarase  mitochondrial (EC 4.2.1.2), encoded by Fh1. Rhea 12463, 12461; KEGG R01082; MetaNetX MNXR99705.
- L-Malate + Nicotinamide adenine dinucleotide <-> H+ + Nicotinamide adenine dinucleotide - reduced + Oxaloacetate in the mitochondria. Malate dehydrogenase  mitochondrial (EC 1.1.1.37, 1.1.1.299), encoded by Mdh2. Rhea 21432, 21433; KEGG R00342; MetaNetX MNXR101439.
- Acetyl-CoA + H2O + Oxaloacetate -> Citrate + Coenzyme A + H+ in the mitochondria. Citrate synthase (EC 2.3.3.16, 2.3.3.1, 2.3.3.3), encoded by Cs or Cs. Rhea 16847, 16846; KEGG R00351; MetaNetX MNXR96920.
- Citrate <-> Isocitrate in the mitochondria. Aconitate hydratase (EC 4.2.1.3), encoded by Aco2. Rhea 10339, 10336; KEGG R01324; MetaNetX MNXR95384.
- Isocitrate + Nicotinamide adenine dinucleotide -> 2-Oxoglutarate + CO2 + Nicotinamide adenine dinucleotide - reduced in the mitochondria. Isocitrate dehydrogenase  NAD (EC 1.1.1.286, 1.1.1.41), encoded by (Idh3g and Idh3b and Idh3a) or (Idh3b and Idh3g and Idh3a) or (Idh3b and Idh3g and Idh3a) or (Idh3b and Idh3g and Idh3a) or (Idh3g and Idh3a and Idh3b) or (Idh3g and Idh3a and Idh3b). KEGG R00709; MetaNetX MNXR100782.
- 2-Oxoglutarate + Coenzyme A + Nicotinamide adenine dinucleotide -> CO2 + Nicotinamide adenine dinucleotide - reduced + Succinyl-CoA in the mitochondria. 2-oxoglutarate dehydrogenase (EC 1.2.1.52, 2.3.1.61, 1.8.1.4, 1.2.4.2), encoded by (Ogdh and (Dld and Pdhx) and Dlst) or (Ogdh and (Dld and Pdhx) and Dlst). Rhea 27789, 27788; KEGG R08549; MetaNetX MNXR95655.
- Isocitrate + Nicotinamide adenine dinucleotide phosphate <-> 2-Oxoglutarate + CO2 + Nicotinamide adenine dinucleotide phosphate - reduced in the mitochondria. Isocitrate dehydrogenase  NADP (EC 1.1.1.42), encoded by Idh2. Rhea 19629, 19630; KEGG R00267; MetaNetX MNXR100781.

Genes: Acly, Ireb2, Aco1, Aco2, Clybl, Cs, Fh1, Ogdh, Dld, Pdhx, Dlst, Idh3g, Idh3b, Idh3a, Idh1, Idh2, Mdh1b, Mdh1, Mdh2, Suclg1, Suclg2, Sucla2, Sdha, Sdhd, Sdhc, Sdhb